Curated chemical-gene interactions, Comparative Toxicogenomics Database
Organism: Mus musculus

The compound analog results in decreased expression of mRNA:
- Amh, Ar, Esr1, Esr2, Pgr (PMID 27086933)

The compound results in decreased expression of mRNA:
- Cyp17a1, Cyp19a1, Hsd3b1 (PMID 29029336)
- Rxra (PMID 16013040)

The compound results in increased cleavage of protein:
- Casp3, Casp8, Casp9 (PMID 22056370)

The compound affects the localization of protein:
- Esr1, Esr2 (PMID 20950447)
- Nr1i3 (PMID 17483497)

The compound results in increased secretion of protein:
- Hbegf, Tgfa (PMID 28703301)
- Prl (PMID 20950447)

The compound affects the activity of protein:
- Ahr, Ar (PMID 18294747)

The compound results in increased expression of mRNA:
- Cyp2b10 (PMID 17483497)
- Pou5f1 (PMID 20615461)

The compound analog results in decreased expression of protein:
- Esr1, Esr2 (PMID 27086933)

The compound results in increased phosphorylation of protein:
- Mapk1, Mapk3 (PMID 28849599)

The compound analog results in increased phosphorylation of protein:
- Mapk8, Mapk9 (PMID 27086933)

The compound results in decreased expression of protein:
- Cyp19a1 (PMID 29029336)

The compound results in increased activity of protein:
- Nr1i3 (PMID 17483497)

The compound analog results in increased expression of mRNA:
- Trf (PMID 27086933)

Interactions in context:
- ADAM10 protein affects the reaction [ADAM17 protein affects the reaction [the compound results in increased secretion of HBEGF protein]] (PMID 28703301)
- ADAM10 protein affects the reaction [ADAM17 protein affects the reaction [the compound results in increased secretion of TGFA protein]] (PMID 28703301)
- ADAM10 protein affects the reaction [[ADAM17 protein affects the susceptibility to the compound] which affects the secretion of BTC protein] (PMID 28703301)
- ADAM17 protein affects the reaction [the compound results in increased secretion of HBEGF protein] (PMID 28703301)
- ADAM17 protein affects the reaction [the compound results in increased secretion of TGFA protein] (PMID 28703301)
- ADAM17 protein affects the susceptibility to the compound (PMID 28703301)
- [ADAM17 protein affects the susceptibility to the compound] which affects the secretion of BTC protein (PMID 28703301)
- [Diethylhexyl Phthalate co-treated with Dibutyl Phthalate co-treated with butylbenzyl phthalate co-treated with the compound co-treated with 4-tert-octylphenol] results in increased expression of ADAR mRNA (PMID 28611354)
- the compound results in increased cleavage of and results in increased activity of BID protein (PMID 22056370)
- [RHBDF2 protein affects the susceptibility to the compound] which affects the secretion of BTC protein (PMID 28703301)
- the compound results in increased expression of and results in increased activity of CASP3 protein (PMID 29029336)
- [Diethylhexyl Phthalate co-treated with Dibutyl Phthalate co-treated with butylbenzyl phthalate co-treated with the compound co-treated with 4-tert-octylphenol] results in increased activity of CASP3 protein (PMID 28611354)
- [Diethylhexyl Phthalate co-treated with Dibutyl Phthalate co-treated with butylbenzyl phthalate co-treated with the compound co-treated with 4-tert-octylphenol] results in increased expression of and results in increased activity of CASP3 protein (PMID 29029336)
- [Diethylhexyl Phthalate co-treated with Dibutyl Phthalate co-treated with butylbenzyl phthalate co-treated with the compound co-treated with 4-tert-octylphenol] results in decreased expression of CCT2 mRNA (PMID 30698749)
- [Diethylhexyl Phthalate co-treated with Dibutyl Phthalate co-treated with butylbenzyl phthalate co-treated with the compound co-treated with 4-tert-octylphenol] results in increased expression of CNDP2 mRNA (PMID 30698749)
- [Diethylhexyl Phthalate co-treated with Dibutyl Phthalate co-treated with butylbenzyl phthalate co-treated with the compound co-treated with 4-tert-octylphenol] results in decreased expression of CYP11A1 mRNA (PMID 28611354, 29029336)
- [Diethylhexyl Phthalate co-treated with Dibutyl Phthalate co-treated with butylbenzyl phthalate co-treated with the compound co-treated with 4-tert-octylphenol] results in increased expression of CYP17A1 mRNA (PMID 28611354, 29029336)
- [Diethylhexyl Phthalate co-treated with Dibutyl Phthalate co-treated with butylbenzyl phthalate co-treated with the compound co-treated with 4-tert-octylphenol] results in decreased expression of CYP19A1 mRNA (PMID 28611354, 29029336)
- [Diethylhexyl Phthalate co-treated with Dibutyl Phthalate co-treated with butylbenzyl phthalate co-treated with the compound co-treated with 4-tert-octylphenol] results in decreased expression of CYP19A1 protein (PMID 29029336)
- NR1I3 protein promotes the reaction [the compound results in increased expression of CYP2B10 mRNA] (PMID 17483497)
- [the compound inhibits the reaction [androstan-3-ol binds to and results in decreased activity of NR1I3 protein]] which results in increased expression of CYP2B6 mRNA (PMID 17483497)
- the compound promotes the reaction [NR1I3 protein results in increased expression of CYP2B6 mRNA] (PMID 17483497)
- [Diethylhexyl Phthalate co-treated with Dibutyl Phthalate co-treated with butylbenzyl phthalate co-treated with the compound co-treated with 4-tert-octylphenol] results in increased expression of DIABLO mRNA (PMID 30698749)
- [Diethylhexyl Phthalate co-treated with Dibutyl Phthalate co-treated with butylbenzyl phthalate co-treated with the compound co-treated with 4-tert-octylphenol] results in increased expression of DROSHA mRNA (PMID 28611354)
- [Diethylhexyl Phthalate co-treated with Dibutyl Phthalate co-treated with butylbenzyl phthalate co-treated with the compound co-treated with 4-tert-octylphenol] results in increased expression of EIF4E mRNA (PMID 30698749)
- the compound inhibits the reaction [Estradiol results in increased expression of ESR1 mRNA] (PMID 22056370)
- the compound inhibits the reaction [Estradiol results in increased expression of ESR2 mRNA] (PMID 22056370)
- [Diethylhexyl Phthalate co-treated with Dibutyl Phthalate co-treated with butylbenzyl phthalate co-treated with the compound co-treated with 4-tert-octylphenol] results in decreased expression of FKBP4 mRNA (PMID 30698749)
- [Diethylhexyl Phthalate co-treated with Dibutyl Phthalate co-treated with butylbenzyl phthalate co-treated with the compound co-treated with 4-tert-octylphenol] results in decreased expression of GSTM2 mRNA (PMID 30698749)
- [Diethylhexyl Phthalate co-treated with Dibutyl Phthalate co-treated with butylbenzyl phthalate co-treated with the compound co-treated with 4-tert-octylphenol] results in decreased expression of GSTM7 mRNA (PMID 30698749)
- 3-(formylhydroxyamino)-2-(3-phenyl-1-propyl)butanoic acid (2,2-dimethyl-1-methylcarbamoyl-1-propyl)amide inhibits the reaction [the compound results in increased secretion of HBEGF protein] (PMID 28703301)
- GW280264X inhibits the reaction [the compound results in increased secretion of HBEGF protein] (PMID 28703301)
- [Diethylhexyl Phthalate co-treated with Dibutyl Phthalate co-treated with butylbenzyl phthalate co-treated with the compound co-treated with 4-tert-octylphenol] results in increased expression of HINT1 mRNA (PMID 30698749)
- the compound inhibits the reaction [Vitamin A results in increased expression of HOXA1 mRNA] (PMID 23696197)
- [Diethylhexyl Phthalate co-treated with Dibutyl Phthalate co-treated with butylbenzyl phthalate co-treated with the compound co-treated with 4-tert-octylphenol] results in decreased expression of HSPA8 mRNA (PMID 30698749)
- [Diethylhexyl Phthalate co-treated with Dibutyl Phthalate co-treated with butylbenzyl phthalate co-treated with the compound co-treated with 4-tert-octylphenol] results in increased expression of IVD mRNA (PMID 30698749)
- the compound inhibits the reaction [Estradiol results in increased phosphorylation of MAPK1 protein] (PMID 20950447)
- the compound inhibits the reaction [Estriol results in increased phosphorylation of MAPK1 protein] (PMID 20950447)
- the compound inhibits the reaction [Estrone results in increased phosphorylation of MAPK1 protein] (PMID 20950447)
- Fulvestrant inhibits the reaction [the compound results in increased phosphorylation of MAPK1 protein] (PMID 28849599)
- the compound inhibits the reaction [Estradiol results in increased phosphorylation of MAPK3 protein] (PMID 20950447)
- the compound inhibits the reaction [Estriol results in increased phosphorylation of MAPK3 protein] (PMID 20950447)
- the compound inhibits the reaction [Estrone results in increased phosphorylation of MAPK3 protein] (PMID 20950447)
- Fulvestrant inhibits the reaction [the compound results in increased phosphorylation of MAPK3 protein] (PMID 28849599)
- [Diethylhexyl Phthalate co-treated with Dibutyl Phthalate co-treated with butylbenzyl phthalate co-treated with the compound co-treated with 4-tert-octylphenol] results in decreased expression of MIR106B (PMID 30698749)
- [Diethylhexyl Phthalate co-treated with Dibutyl Phthalate co-treated with butylbenzyl phthalate co-treated with the compound co-treated with 4-tert-octylphenol] results in decreased expression of MIR1291 mRNA (PMID 28611354)
- [Diethylhexyl Phthalate co-treated with Dibutyl Phthalate co-treated with butylbenzyl phthalate co-treated with the compound co-treated with 4-tert-octylphenol] results in decreased expression of MIR148B (PMID 30698749)
- [Diethylhexyl Phthalate co-treated with Dibutyl Phthalate co-treated with butylbenzyl phthalate co-treated with the compound co-treated with 4-tert-octylphenol] results in decreased expression of MIR15B (PMID 30698749)
- [Diethylhexyl Phthalate co-treated with Dibutyl Phthalate co-treated with butylbenzyl phthalate co-treated with the compound co-treated with 4-tert-octylphenol] results in decreased expression of MIR15B mRNA (PMID 28611354)
- [Diethylhexyl Phthalate co-treated with Dibutyl Phthalate co-treated with butylbenzyl phthalate co-treated with the compound co-treated with 4-tert-octylphenol] results in decreased expression of MIR15B mRNA alternative form (PMID 28611354)
- [Diethylhexyl Phthalate co-treated with Dibutyl Phthalate co-treated with butylbenzyl phthalate co-treated with the compound co-treated with 4-tert-octylphenol] results in decreased expression of MIR18 mRNA (PMID 28611354)
- [Diethylhexyl Phthalate co-treated with Dibutyl Phthalate co-treated with butylbenzyl phthalate co-treated with the compound co-treated with 4-tert-octylphenol] results in decreased expression of MIR18 mRNA alternative form (PMID 28611354)
- [Diethylhexyl Phthalate co-treated with Dibutyl Phthalate co-treated with butylbenzyl phthalate co-treated with the compound co-treated with 4-tert-octylphenol] results in decreased expression of MIR18A (PMID 30698749)
- [Diethylhexyl Phthalate co-treated with Dibutyl Phthalate co-treated with butylbenzyl phthalate co-treated with the compound co-treated with 4-tert-octylphenol] results in decreased expression of MIR1981 mRNA (PMID 28611354)
- [Diethylhexyl Phthalate co-treated with Dibutyl Phthalate co-treated with butylbenzyl phthalate co-treated with the compound co-treated with 4-tert-octylphenol] results in decreased expression of MIR1981 mRNA alternative form (PMID 28611354)
- [Diethylhexyl Phthalate co-treated with Dibutyl Phthalate co-treated with butylbenzyl phthalate co-treated with the compound co-treated with 4-tert-octylphenol] results in decreased expression of MIR20B (PMID 30698749)
- [Diethylhexyl Phthalate co-treated with Dibutyl Phthalate co-treated with butylbenzyl phthalate co-treated with the compound co-treated with 4-tert-octylphenol] results in decreased expression of MIR20B mRNA (PMID 28611354)
- [Diethylhexyl Phthalate co-treated with Dibutyl Phthalate co-treated with butylbenzyl phthalate co-treated with the compound co-treated with 4-tert-octylphenol] results in decreased expression of MIR20B mRNA alternative form (PMID 28611354)
- [Diethylhexyl Phthalate co-treated with Dibutyl Phthalate co-treated with butylbenzyl phthalate co-treated with the compound co-treated with 4-tert-octylphenol] results in decreased expression of MIR23A (PMID 30698749)
- [Diethylhexyl Phthalate co-treated with Dibutyl Phthalate co-treated with butylbenzyl phthalate co-treated with the compound co-treated with 4-tert-octylphenol] results in decreased expression of MIR3085 (PMID 30698749)
- [Diethylhexyl Phthalate co-treated with Dibutyl Phthalate co-treated with butylbenzyl phthalate co-treated with the compound co-treated with 4-tert-octylphenol] results in decreased expression of MIR3085 mRNA (PMID 28611354)
- [Diethylhexyl Phthalate co-treated with Dibutyl Phthalate co-treated with butylbenzyl phthalate co-treated with the compound co-treated with 4-tert-octylphenol] results in decreased expression of MIR3085 mRNA alternative form (PMID 28611354)
- [Diethylhexyl Phthalate co-treated with Dibutyl Phthalate co-treated with butylbenzyl phthalate co-treated with the compound co-treated with 4-tert-octylphenol] results in decreased expression of MIR320 (PMID 30698749)
- [Diethylhexyl Phthalate co-treated with Dibutyl Phthalate co-treated with butylbenzyl phthalate co-treated with the compound co-treated with 4-tert-octylphenol] results in decreased expression of MIR339 (PMID 30698749)
- [Diethylhexyl Phthalate co-treated with Dibutyl Phthalate co-treated with butylbenzyl phthalate co-treated with the compound co-treated with 4-tert-octylphenol] results in increased expression of MIR34B mRNA (PMID 28611354)
- [Diethylhexyl Phthalate co-treated with Dibutyl Phthalate co-treated with butylbenzyl phthalate co-treated with the compound co-treated with 4-tert-octylphenol] results in decreased expression of MIR378B mRNA (PMID 28611354)
- [Diethylhexyl Phthalate co-treated with Dibutyl Phthalate co-treated with butylbenzyl phthalate co-treated with the compound co-treated with 4-tert-octylphenol] results in decreased expression of MIR382 mRNA (PMID 28611354)
- [Diethylhexyl Phthalate co-treated with Dibutyl Phthalate co-treated with butylbenzyl phthalate co-treated with the compound co-treated with 4-tert-octylphenol] results in decreased expression of MIR500 (PMID 30698749)
- [Diethylhexyl Phthalate co-treated with Dibutyl Phthalate co-treated with butylbenzyl phthalate co-treated with the compound co-treated with 4-tert-octylphenol] results in decreased expression of MIR501 (PMID 30698749)
- [Diethylhexyl Phthalate co-treated with Dibutyl Phthalate co-treated with butylbenzyl phthalate co-treated with the compound co-treated with 4-tert-octylphenol] results in decreased expression of MIR7217 (PMID 30698749)
- [Diethylhexyl Phthalate co-treated with Dibutyl Phthalate co-treated with butylbenzyl phthalate co-treated with the compound co-treated with 4-tert-octylphenol] results in increased expression of MIR7686 mRNA (PMID 28611354)
- [Diethylhexyl Phthalate co-treated with Dibutyl Phthalate co-treated with butylbenzyl phthalate co-treated with the compound co-treated with 4-tert-octylphenol] results in decreased expression of MIR871 (PMID 30698749)
- [Diethylhexyl Phthalate co-treated with Dibutyl Phthalate co-treated with butylbenzyl phthalate co-treated with the compound co-treated with 4-tert-octylphenol] results in decreased expression of MIR878 (PMID 30698749)
- [Diethylhexyl Phthalate co-treated with Dibutyl Phthalate co-treated with butylbenzyl phthalate co-treated with the compound co-treated with 4-tert-octylphenol] results in decreased expression of MIR883A (PMID 30698749)
- [Diethylhexyl Phthalate co-treated with Dibutyl Phthalate co-treated with butylbenzyl phthalate co-treated with the compound co-treated with 4-tert-octylphenol] results in decreased expression of MIR883B (PMID 30698749)
- [Diethylhexyl Phthalate co-treated with Dibutyl Phthalate co-treated with butylbenzyl phthalate co-treated with the compound co-treated with 4-tert-octylphenol] results in increased expression of MPI mRNA (PMID 30698749)
- [Diethylhexyl Phthalate co-treated with Dibutyl Phthalate co-treated with butylbenzyl phthalate co-treated with the compound co-treated with 4-tert-octylphenol] results in increased expression of NME2 mRNA (PMID 30698749)
- [Diethylhexyl Phthalate co-treated with Dibutyl Phthalate co-treated with butylbenzyl phthalate co-treated with the compound co-treated with 4-tert-octylphenol] results in increased expression of NR1H2 mRNA (PMID 28611354)
- the compound inhibits the reaction [androstan-3-ol binds to and results in decreased activity of NR1I3 protein] (PMID 17483497)
- NR1I3 protein results in increased susceptibility to the compound (PMID 17483497)
- [Diethylhexyl Phthalate co-treated with Dibutyl Phthalate co-treated with butylbenzyl phthalate co-treated with the compound co-treated with 4-tert-octylphenol] results in decreased expression of PDIA3 mRNA (PMID 30698749)
- [Diethylhexyl Phthalate co-treated with Dibutyl Phthalate co-treated with butylbenzyl phthalate co-treated with the compound co-treated with 4-tert-octylphenol] results in increased expression of PGAM1 mRNA (PMID 30698749)
- [Diethylhexyl Phthalate co-treated with Dibutyl Phthalate co-treated with butylbenzyl phthalate co-treated with the compound co-treated with 4-tert-octylphenol] results in increased expression of PGAM1 protein (PMID 30698749)
- [Diethylhexyl Phthalate co-treated with Dibutyl Phthalate co-treated with butylbenzyl phthalate co-treated with the compound co-treated with 4-tert-octylphenol] results in decreased expression of PGP mRNA (PMID 30698749)
- the compound affects the reaction [Estriol results in increased secretion of PRL protein] (PMID 20950447)
- the compound inhibits the reaction [Estradiol results in increased secretion of PRL protein] (PMID 20950447)
- the compound inhibits the reaction [Estrone results in increased secretion of PRL protein] (PMID 20950447)
- [Diethylhexyl Phthalate co-treated with Dibutyl Phthalate co-treated with butylbenzyl phthalate co-treated with the compound co-treated with 4-tert-octylphenol] results in increased expression of PSMB4 mRNA (PMID 30698749)
- RHBDF2 protein affects the susceptibility to the compound (PMID 28703301)
- [Diethylhexyl Phthalate co-treated with Dibutyl Phthalate co-treated with butylbenzyl phthalate co-treated with the compound co-treated with 4-tert-octylphenol] results in increased expression of RTRAF mRNA (PMID 30698749)
- [Diethylhexyl Phthalate co-treated with Dibutyl Phthalate co-treated with butylbenzyl phthalate co-treated with the compound co-treated with 4-tert-octylphenol] results in decreased expression of SP1 mRNA (PMID 28611354, 29029336)
- [Diethylhexyl Phthalate co-treated with Dibutyl Phthalate co-treated with butylbenzyl phthalate co-treated with the compound co-treated with 4-tert-octylphenol] results in increased expression of STAR mRNA (PMID 28611354, 29029336)
- GW280264X inhibits the reaction [the compound results in increased secretion of TGFA protein] (PMID 28703301)
- [Diethylhexyl Phthalate co-treated with Dibutyl Phthalate co-treated with butylbenzyl phthalate co-treated with the compound co-treated with 4-tert-octylphenol] results in decreased expression of VDAC2 mRNA (PMID 30698749)
- [Diethylhexyl Phthalate co-treated with Dibutyl Phthalate co-treated with butylbenzyl phthalate co-treated with the compound co-treated with 4-tert-octylphenol] results in increased expression of ZCCHC11 mRNA (PMID 28611354)

Effects on cell and tissue processes:
- the compound results in increased activation of cysteine-type endopeptidase activity, in Seminiferous Tubules (PMID 29029336)
- [Diethylhexyl Phthalate co-treated with Dibutyl Phthalate co-treated with butylbenzyl phthalate co-treated with the compound co-treated with 4-tert-octylphenol] results in increased activation of cysteine-type endopeptidase activity, in Seminiferous Tubules (PMID 29029336)
- the compound analog results in increased activation of protein kinase B activity, in Sertoli Cells, Cell Line (PMID 27086933)
- [Diethylhexyl Phthalate co-treated with Dibutyl Phthalate co-treated with butylbenzyl phthalate co-treated with the compound co-treated with 4-tert-octylphenol] results in increased apoptotic chromosome condensation, in Seminiferous Tubules, Germ Cells (PMID 29029336)
- [Diethylhexyl Phthalate co-treated with Dibutyl Phthalate co-treated with butylbenzyl phthalate co-treated with the compound co-treated with 4-tert-octylphenol] results in increased apoptotic chromosome condensation, in Testis (PMID 28611354)
- [[Diethylhexyl Phthalate co-treated with Dibutyl Phthalate co-treated with butylbenzyl phthalate co-treated with the compound co-treated with 4-tert-octylphenol] results in increased apoptotic chromosome condensation] which results in increased activity of CASP3 protein, in Testis (PMID 28611354)
- the compound results in decreased ATP biosynthetic process, in 3T3-L1 Cells (PMID 28849599)
- the compound results in decreased cellular respiration, in 3T3-L1 Cells, Mitochondria (PMID 28849599)
- [Diethylhexyl Phthalate co-treated with Dibutyl Phthalate co-treated with butylbenzyl phthalate co-treated with the compound co-treated with 4-tert-octylphenol] affects estrogen metabolic process, in Testis (PMID 28611354)
- [[Diethylhexyl Phthalate co-treated with Dibutyl Phthalate co-treated with butylbenzyl phthalate co-treated with the compound co-treated with 4-tert-octylphenol] affects estrogen metabolic process] which results in decreased abundance of Estradiol, in Testis (PMID 28611354)
- [Diethylhexyl Phthalate co-treated with Dibutyl Phthalate co-treated with butylbenzyl phthalate co-treated with the compound co-treated with 4-tert-octylphenol] affects Leydig cell proliferation, in Seminiferous Tubules (PMID 28611354)
- [Diethylhexyl Phthalate co-treated with Dibutyl Phthalate co-treated with butylbenzyl phthalate co-treated with the compound co-treated with 4-tert-octylphenol] affects male gonad development, in Testis (PMID 28611354)
- [Diethylhexyl Phthalate co-treated with Dibutyl Phthalate co-treated with butylbenzyl phthalate co-treated with the compound co-treated with 4-tert-octylphenol] affects male gonad development, in Seminiferous Epithelium (PMID 28611354)
- the compound results in increased negative regulation of estradiol secretion, in Testis (PMID 29029336)
- [Diethylhexyl Phthalate co-treated with Dibutyl Phthalate co-treated with butylbenzyl phthalate co-treated with the compound co-treated with 4-tert-octylphenol] results in increased negative regulation of estradiol secretion, in Testis (PMID 29029336)
- the compound promotes the reaction [bisphenol A promotes the reaction [[INS protein co-treated with 1-Methyl-3-isobutylxanthine co-treated with Dexamethasone] results in increased positive regulation of fat cell differentiation]], in 3T3-L1 Cells (PMID 26944108)
- [Diethylhexyl Phthalate co-treated with Dibutyl Phthalate co-treated with butylbenzyl phthalate co-treated with the compound co-treated with 4-tert-octylphenol] results in decreased seminiferous tubule development, in Seminiferous Tubules (PMID 29029336)
- the compound results in decreased spermatogenesis, in Testis (PMID 29029336)
- [Diethylhexyl Phthalate co-treated with Dibutyl Phthalate co-treated with butylbenzyl phthalate co-treated with the compound co-treated with 4-tert-octylphenol] results in decreased spermatogenesis, in Testis (PMID 29029336)

Compound: 4-nonylphenol (MeSH C041594)
